Caption: Potential synthetic pathway for AMMs that presented protein fragments that may have originated from metabolic pathway enzymes. The figure shows the proposed AMM pathways that biosynthesize both metabolites (based on GC/MS data) and protein fragments of metabolic enzymes (based on MS/MS data). Pathways include the tricarboxylic acid cycle (TCA), as well as the butanediol, glycerol and acetic acid pathways.
Paper: Biostimulation of Bacteria in Liquid Culture for Identification of New Antimicrobial Compounds. Hooman Mirzaee, et al. Pharmaceuticals (Basel). 2021 Dec;14(12):1232. PMC8706287, F3
Pathway figure: Biostimulation of Bacteria in Liquid Culture for Identification of New Antimicrobial Compounds
